MNXR194297: reaction in the MetaNetX namespace

Reaction: an inositol-1-phospho-N-(2-hydroxy-very-long-chain fatty acyl)-4R-hydroxysphingoid base (MNXM1089573) + a 1,2-diacyl-sn-glycerol (MNXM1108364) = an N-(2-hydroxy-very-long-chain fatty acyl)-(R)-4-hydroxysphingoid base (MNXM1133241) + a 1,2-diacyl-sn-glycero-3-phospho-(1D-myo-inositol) (MNXM1364165)
Mass and charge balanced.
Compounds:
- an inositol-1-phospho-N-(2-hydroxy-very-long-chain fatty acyl)-4R-hydroxysphingoid base (MNXM1089573; chebi:144720), C12H21NO13P*2, charge -1, SMILES [*]C(O)C(=O)N[C@@H](COP(=O)([O-])O[C@@H]1[C@H](O)[C@H](O)[C@@H](O)[C@H](O)[C@H]1O)[C@H](O)[C@@H]([*])O
- a 1,2-diacyl-sn-glycerol (MNXM1108364; chebi:17815), C5H6O5*2, charge 0, SMILES [*]C(=O)OC[C@H](CO)OC([*])=O
- an N-(2-hydroxy-very-long-chain fatty acyl)-(R)-4-hydroxysphingoid base (MNXM1133241; chebi:155929), C6H11NO5*2, charge 0, SMILES [*]C(O)C(=O)N[C@@H](CO)[C@H](O)[C@@H]([*])O
- a 1,2-diacyl-sn-glycero-3-phospho-(1D-myo-inositol) (MNXM1364165; chebi:57880), C11H16O13P*2, charge -1, SMILES [*]C(=O)OC[C@H](COP(=O)([O-])O[C@@H]1[C@H](O)[C@H](O)[C@@H](O)[C@H](O)[C@H]1O)OC([*])=O

The same reaction in each source database:
- Rhea 64592: an N-(2-hydroxy-very-long-chain fatty acyl)-(R)-4-hydroxysphingoid base + a 1,2-diacyl-sn-glycero-3-phospho-(1D-myo-inositol) = an inositol-1-phospho-N-(2-hydroxy-very-long-chain fatty acyl)-4R-hydroxysphingoid base + a 1,2-diacyl-sn-glycerol
